One subsystem of Curated model of A. baumannii AYE (BioModels MODEL2406250007), a genome-scale metabolic model of Acinetobacter baumannii AYE: 2 reactions and 4 genes.

1. L-phenylalanine transport via diffusion (extracellular to cytosol)
   L-Phenylalanine [extracellular space] → L-Phenylalanine [cytosol]
   Rhea 27952, 27951; MetaNetX MNXR102637

2. L phenylalanine reversible transport via proton symport
   H+ [extracellular space] + L-Phenylalanine [extracellular space] → H+ [cytosol] + L-Phenylalanine [cytosol]
   Genes: ABAYE_RS08335 and (ABAYE_RS05610 or ABAYE_RS00900 or ABAYE_RS04155)
   Rhea 28926, 28923; MetaNetX MNXR102635

Subsystem: PHE transport